MNXR110966: 3'-phosphoadenylyl-sulfate:dermatan 6'-sulfotransferase

Reaction: adenosine 3',5'-bisphosphate + Dermatan 6'-sulfate = 3'-phosphoadenylyl sulfate + Dermatan
Mass and charge balanced.
EC numbers: 2.8.2.17 (chondroitin 6-sulfotransferase)

The same reaction in each source database:
- KEGG R07288 (3'-phosphoadenylyl-sulfate:dermatan 6'-sulfotransferase): 3'-Phosphoadenylyl sulfate + Dermatan <=> Adenosine 3',5'-bisphosphate + Dermatan 6'-sulfate
